Target: hsa-miR-15b-3p
Organism: Homo sapiens
Identifier: MIMAT0004586

Regulation collected from pathway and interaction resources:
- E2F1 (Transcription factor E2F1) induces transcription of hsa-miR-15b-3p [TransmiR; PMID 20404092, 21454377]
- CREB1 (Cyclic AMP-responsive element-binding protein 1) induces transcription of hsa-miR-15b-3p [TransmiR; PMID 26931521]
- E2F3 (Transcription factor E2F3) induces transcription of hsa-miR-15b-3p [TransmiR; PMID 20404092]
- REL (Proto-oncogene c-Rel) induces transcription of hsa-miR-15b-3p [TransmiR; PMID 26931521]
- STAT5A (Signal transducer and activator of transcription 5A) represses transcription of hsa-miR-15b-3p [TransmiR; PMID 20008792]
- TP53 (Cellular tumor antigen p53) induces transcription of hsa-miR-15b-3p [TransmiR; PMID 21205967]
- ZEB1 (Zinc finger E-box-binding homeobox 1) represses transcription of hsa-miR-15b-3p [TransmiR; PMID 22908280]
- ZEB2 (Zinc finger E-box-binding homeobox 2) represses transcription of hsa-miR-15b-3p [TransmiR; PMID 22908280]